KEX1 (SGD:S000003171)
GO-CAM causal activity model. Organism: Saccharomyces cerevisiae S288C.

Annotated activities:
- KEX1 acts in apoptotic process [PMID 23656787]
- KEX1 has serine-type carboxypeptidase activity [PMID 2668738]
Other statements:
- KEX1 (located in fungal-type vacuole) [PMID 26928762]
- KEX1 (located in trans-Golgi network) [PMID 8308064]